(S)-3-Hydroxy-3-methyl-glutaryl-CoA = Acetyl-CoA + Acetoacetic acid ( Butanoate metabolism )
Source: INOH, through Pathway Commons. Organism: Homo sapiens.
Genes (1): HMGCL
Small molecules (3): (3S)-3-hydroxy-3-methylglutaryl-CoA; Acetoacetic acid; acetyl-CoA
Pathway Commons derived these pairs by rule from the database's reactions. Any PMIDs belong to those reactions, and may not test the pair. Where INOH names a whole class, such as kinases, every member is listed, tested or not.

Relations between its molecules:
- Each of Acetoacetic acid, acetyl-CoA is consumed under control of HMGCL.
- (3S)-3-hydroxy-3-methylglutaryl-CoA is consumed under control of HMGCL [PMID 8440722, 11111079, 11129331].
- Each of Acetoacetic acid, acetyl-CoA is used to produce (3S)-3-hydroxy-3-methylglutaryl-CoA.
- (3S)-3-hydroxy-3-methylglutaryl-CoA is used to produce Acetoacetic acid, acetyl-CoA.
- HMGCL controls production of (3S)-3-hydroxy-3-methylglutaryl-CoA, Acetoacetic acid, acetyl-CoA.
- Acetoacetic acid reacts with acetyl-CoA.